Pentose Phosphate Pathway in Mycobacterium tuberculosis H37Rv
Subsystem of iEK1008, a genome-scale metabolic model of Mycobacterium tuberculosis H37Rv. It holds 14 reactions and 14 genes.

reaction | equation | compartment | EC | gene rule | PMID
Glucose 6-phosphate dehydrogenase | D-Glucose 6-phosphate + NADP+ -> 6-phospho-D-glucono-1,5-lactone + H+ + NADPH | cytosol | 1.1.1.363, 1.1.1.49 | zwf2 or zwf1 | -
6-phosphogluconolactonase | 6-phospho-D-glucono-1,5-lactone + H2O -> 6-Phospho-D-gluconate + H+ | cytosol | 3.1.1.31 | devB | -
Phosphogluconate dehydrogenase | 6-Phospho-D-gluconate + NADP+ -> CO2 + NADPH + D-Ribulose 5-phosphate | cytosol | 1.1.1.44, 1.1.1.351 | gnd2 or gnd1 | -
Ribulose 5-phosphate 3-epimerase | D-Ribulose 5-phosphate <-> D-Xylulose 5-phosphate | cytosol | 5.1.3.1 | rpe | -
Transketolase | Alpha-D-Ribose 5-phosphate + D-Xylulose 5-phosphate <-> Glyceraldehyde 3-phosphate + Sedoheptulose 7-phosphate | cytosol | 2.2.1.1 | tkt | -
Transaldolase | Glyceraldehyde 3-phosphate + Sedoheptulose 7-phosphate <-> D-Erythrose 4-phosphate + D-Fructose 6-phosphate | cytosol | 2.2.1.2 | tal | -
Transketolase | D-Erythrose 4-phosphate + D-Xylulose 5-phosphate <-> D-Fructose 6-phosphate + Glyceraldehyde 3-phosphate | cytosol | 2.2.1.1 | tkt | -
Ribose-5-phosphate isomerase | Alpha-D-Ribose 5-phosphate <-> D-Ribulose 5-phosphate | cytosol | 5.3.1.6 | rpiB | -
Ribokinase | ATP + D-Ribose -> ADP + H+ + Alpha-D-Ribose 5-phosphate | cytosol | 2.7.1.15 | rbsK | -
Phosphoribosylpyrophosphate synthetase | ATP + Alpha-D-Ribose 5-phosphate <-> AMP + H+ + 5-Phospho-alpha-D-ribose 1-diphosphate | cytosol | 2.7.6.1 | prsA | -
G6PDH3 | Coenzyme ferredoxin 420-2 (oxidized) + D-Glucose 6-phosphate -> 6-phospho-D-glucono-1,5-lactone + Coenzyme ferredoxin 420-2 (reduced) | cytosol | - | fgd1 and fgd2 | -
Deoxyribokinase | ATP + Deoxyribose <-> 2-Deoxy-D-ribose 5-phosphate + ADP + H+ | cytosol | 2.7.1.15 | - | -
Deoxyribose-phosphate aldolase | 2-Deoxy-D-ribose 5-phosphate -> Acetaldehyde + Glyceraldehyde 3-phosphate | cytosol | 4.1.2.4 | deoC | -
5'-deoxyadenosine nuclosidase | 5'-Deoxyadenosine + H2O <-> 5'-deoxyribose + Adenine | cytosol | - | - | -

Genes: deoC, gnd2, gnd1, zwf2, zwf1, devB, prsA, rbsK, rpe, rpiB, tal, tkt, fgd1, fgd2